PHOSPHATIDYL-MYO-INOSITOL-45-BISPHOSPHA (cpd27788) in ModelSEED biochemistry

formula C11H14O19P3R2, charge -5; SMILES *C(=O)OC[C@H](COP(=O)([O-])O[C@@H]1[C@H](O)[C@H](O)[C@@H](OP(=O)([O-])[O-])[C@H](OP(=O)([O-])[O-])[C@H]1O)OC(*)=O

Synonyms: 1,2-diacyl-sn-glycero-3-phospho-(1'-myo-inositol-4',5'-bisphosphate; PIP2; PtdIns(4,5)P2; a 1-phosphatidyl-1D-myo-inositol 4,5-bisphosphate; a phosphatidyl-myo-inositol 4,5-biphosphate; phosphatidylinositol-4,5-bisphosphate

MetaCyc PHOSPHATIDYL-MYO-INOSITOL-45-BISPHOSPHA

Formed in:
- ATP + 1-PHOSPHATIDYL-1D-MYO-INOSITOL-5-PHOSPHA <=> ADP + H+ + PHOSPHATIDYL-MYO-INOSITOL-45-BISPHOSPHA (rxn17666, EC 2.7.1.149)
- ATP + CPD-1108 <=> ADP + H+ + PHOSPHATIDYL-MYO-INOSITOL-45-BISPHOSPHA (rxn17676, EC 2.7.1.68)
- H2O + PHOSPHATIDYLINOSITOL-345-TRIPHOSPHATE <=> Phosphate + PHOSPHATIDYL-MYO-INOSITOL-45-BISPHOSPHA (rxn17856, EC 3.1.3.67)
Consumed in:
- ATP + PHOSPHATIDYL-MYO-INOSITOL-45-BISPHOSPHA <=> ADP + H+ + PHOSPHATIDYLINOSITOL-345-TRIPHOSPHATE (rxn17670, EC 2.7.1.153)
- H2O + PHOSPHATIDYL-MYO-INOSITOL-45-BISPHOSPHA <=> H+ + Ins(1,4,5)P3 + 1,2-Diacyl-sn-glycerol (rxn17860, EC 3.1.4.11)
- H2O + PHOSPHATIDYL-MYO-INOSITOL-45-BISPHOSPHA <=> Phosphate + CPD-1108 (rxn20580, EC 3.1.3.36)
- H2O + PHOSPHATIDYL-MYO-INOSITOL-45-BISPHOSPHA <=> Phosphate + 1-PHOSPHATIDYL-1D-MYO-INOSITOL-5-PHOSPHA (rxn25833, EC 3.1.3.78)